SCG2
Organism: Homo sapiens
Identifier: P13521
Protein name: Secretogranin-2

Regulation collected from pathway and interaction resources:
GNRHR (Gonadotropin-releasing hormone receptor) activates SCG2 [SPIKE; PMID 12581877]
Signalling regulators without a cited paper, each activates SCG2: ADCYAP1 [Wang]
ATF4 (Cyclic AMP-dependent transcription factor ATF-4) represses transcription of SCG2 [ExTRI, NTNU.Curated; PMID 11290385, 8617262]
CREB1 (Cyclic AMP-responsive element-binding protein 1) induces transcription of SCG2 [ExTRI, GEREDB, NTNU.Curated; PMID 10648883, 12581877]
AR (Androgen receptor) regulates transcription of SCG2 [HTRIdb; PMID 20610535]
REST (RE1-silencing transcription factor) represses transcription of SCG2 [ENCODE-proximal, ExTRI, NTNU.Curated; PMID 16262660]
Binding partners, no direction known: PIK3R1 [DOMINO, SPIKE; PMID 17474147]; UBQLN1 [HuRI, IntAct; PMID 21516116, 32296183]; UBQLN4 [HPRD, SPIKE; PMID 16713569]

Intercellular roles and location: ecm, extracellular, intracellular, ligand, secreted